# WWTR1
Organism: Homo sapiens

Complexes listed under this subunit:
- WWTR1 homodimer: WWTR1 [CORUM; PMID 16332960]
- NEK8-WWTR1 complex: NEK8, WWTR1 [CORUM; PMID 23026745]
- NFAT5-WWTR1 complex: NFAT5, WWTR1 [CORUM; PMID 23045390]